Complex: Ksr1 complex (Ksr1, Mek, 14-3-3, Mapk), EGF stimulated
Organism: Mus musculus
Source: CORUM 5.0

Subunits:
- Ksr1
- Map2k1
- Mapk1
- Ywhaz